Pathway figure: Schematic map depicting the role of miR‐101 in pain hypersensitivity in rats with CCI
Paper: MiR‐101 promotes pain hypersensitivity in rats with chronic constriction injury via the MKP‐1 mediated MAPK pathway. Shuang Qiu, et al. J Cell Mol Med. 2020 Aug;24(16):8986-8997. PMC7417728, F7
Automatic matches of the figure's words to Homo sapiens gene names (unchecked): DUSP14, DUSP1, MAPK14, MAPK11, MAPK13, MAPK12, MAPK8, MAPK9, MAPK10, IL6, IL18, TNF

Caption: A schematic map depicting the role of miR‐101 in pain hypersensitivity in rats with CCI. The overexpression of miR‐101 in rat spinal cord microglial cells promotes an inflammatory response in microglial cells by inhibiting the expression of MKP‐1, a key factor in the MAPK signalling pathway, thus aggravating neuropathic pain in CCI rat models
